Organism: Homo sapiens
Source: CollecTRI2
Regulator class: transcription cofactor
Content: signed links from curated resources and from text mining of abstracts (ExTRI2); counts in brackets are statements of an increase or a decrease

Activated targets (27):
- PTGS2 (prostaglandin-endoperoxide synthase 2): ExTRI2; PMID 10488110
- PPARG (peroxisome proliferator activated receptor gamma): ExTRI2 (7 up, 2 down); PMID 23627357, 20385772, 22157014, 18362392, 27780754, 35149744, 18930917
- IL6 (interleukin 6): ExTRI2 (2 up, 0 down); PMID 32080341
- MYH1 (myosin heavy chain 1): ExTRI2; PMID 30381013
- PRKD1 (protein kinase D1): ExTRI2; PMID 32087966
- AKT1 (AKT serine/threonine kinase 1): ExTRI2; PMID 36380131
- LEP (leptin): ExTRI2; PMID 29323242
- CXCL8 (C-X-C motif chemokine ligand 8): ExTRI2 (2 up, 0 down); PMID 32080341
- TRPC3 (transient receptor potential cation channel subfamily C member 3): ExTRI2 (2 up, 0 down); PMID 34757442
- IRS1 (insulin receptor substrate 1): ExTRI2 (3 up, 0 down); PMID 27729374
- GPAT4 (glycerol-3-phosphate acyltransferase 4): ExTRI2; PMID 35149744
- CEBPA (CCAAT enhancer binding protein alpha): ExTRI2; PMID 18362392, 27109161
- PPARA (peroxisome proliferator activated receptor alpha): ExTRI2 (2 up, 0 down); PMID 23028044, 23928362, 27109161, 16950137
- MEF2C (myocyte enhancer factor 2C): ExTRI2; PMID 30511745
- GPAM (glycerol-3-phosphate acyltransferase, mitochondrial): ExTRI2; PMID 35149744
- BTN1A1 (butyrophilin subfamily 1 member A1): ExTRI2; PMID 35149744
- PLPP1 (phospholipid phosphatase 1): ExTRI2 (3 up, 0 down); PMID 25722343, 22058427, 30028636, 24634820
- PPARGC1A (PPARG coactivator 1 alpha): ExTRI2 (3 up, 0 down); PMID 23028044, 23928362, 20660155, 16950137, 23787969
- DGAT2 (diacylglycerol O-acyltransferase 2): ExTRI2; PMID 35149744
- SREBF1 (sterol regulatory element binding transcription factor 1): ExTRI2; PMID 35149744
- PRKCE (protein kinase C epsilon): ExTRI2; PMID 21911493
- TP53 (tumor protein p53): ExTRI2; PMID 30141807
- REG1B (regenerating family member 1 beta): ExTRI2; PMID 18245816
- DGAT1 (diacylglycerol O-acyltransferase 1): ExTRI2; PMID 35149744
- CYP11B2 (cytochrome P450 family 11 subfamily B member 2): ExTRI2; PMID 36779781
- NR3C1 (nuclear receptor subfamily 3 group C member 1): ExTRI2; PMID 37905062
- HDAC5 (histone deacetylase 5): ExTRI2; PMID 30511745

Repressed targets (20):
- ACE2 (angiotensin converting enzyme 2): ExTRI2; PMID 36293419
- ADIPOQ (adiponectin, C1Q and collagen domain containing): ExTRI2 (0 up, 2 down); PMID 27666676
- ATP2A3 (ATPase sarcoplasmic/endoplasmic reticulum Ca2+ transporting 3): ExTRI2 (1 up, 1 down); PMID 26361872
- BCL2 (BCL2 apoptosis regulator): ExTRI2; PMID 32944878
- CCL2 (C-C motif chemokine ligand 2): ExTRI2 (0 up, 2 down); PMID 22033411
- CDKN1A (cyclin dependent kinase inhibitor 1A): ExTRI2 (1 up, 4 down); PMID 26658689, 30141807
- FABP4 (fatty acid binding protein 4): ExTRI2; PMID 20385772
- FGF19 (fibroblast growth factor 19): ExTRI2 (0 up, 2 down); PMID 27666676
- HDAC9 (histone deacetylase 9): ExTRI2; PMID 33274548
- KCNA5 (potassium voltage-gated channel subfamily A member 5): ExTRI2; PMID 29652491
- KCND3 (potassium voltage-gated channel subfamily D member 3): ExTRI2; PMID 29652491
- LIPE (lipase E, hormone sensitive type): ExTRI2 (1 up, 1 down); PMID 35454174
- LPIN2 (lipin 2): ExTRI2 (1 up, 3 down); PMID 24133206, 18694939, 19136718, 23928362
- LPIN3 (lipin 3): ExTRI2; PMID 24133206
- NFATC4 (nuclear factor of activated T cells 4): ExTRI2 (0 up, 3 down); PMID 20385772
- OGA (O-GlcNAcase): ExTRI2; PMID 23065777
- PDAP1 (PDGFA associated protein 1): ExTRI2; PMID 19136718
- RETN (resistin): ExTRI2; PMID 20385772
- RHOA (ras homolog family member A): ExTRI2; PMID 25834103
- TNF (tumor necrosis factor): ExTRI2; PMID 20385772

Targets with no sign in the literature, given a positive sign by the database's default rules (10):
- ACADVL (acyl-CoA dehydrogenase very long chain): ExTRI2; PMID 23928362
- CPT1B (carnitine palmitoyltransferase 1B): ExTRI2; PMID 23928362
- CPT2 (carnitine palmitoyltransferase 2): ExTRI2; PMID 23928362
- KCNA2 (potassium voltage-gated channel subfamily A member 2): ExTRI2; PMID 25734225
- KLF7 (KLF transcription factor 7): ExTRI2; PMID 31783835
- LCN2 (lipocalin 2): ExTRI2; PMID 31767179
- MYOD1 (myogenic differentiation 1): ExTRI2; PMID 30511745
- PPARD (peroxisome proliferator activated receptor delta): ExTRI2; PMID 23928362
- SLC2A4 (solute carrier family 2 member 4): ExTRI2; PMID 31133852
- UCP1 (uncoupling protein 1): ExTRI2; PMID 23028044

Regulator: LPIN1 (lipin 1)
